L-threonine biosynthesis in Prochlorococcus marinus (strain MIT 9515)

Class: Amino-acid biosynthesis

Sub-pathway: L-threonine from L-aspartate
Step 4 of 5: Homoserine kinase, gene thrB (P9515_06601), UniProt A2BVQ8, EC 2.7.1.39
  L-homoserine + ATP = O-phospho-L-homoserine + ADP + H(+) [RHEA:13985]
  Location: Cytoplasm
  Function: Catalyzes the ATP-dependent phosphorylation of L-homoserine to L-homoserine phosphate.
  Evidence for the pathway: by sequence model
